MNXR197027: reaction in the MetaNetX namespace

Reaction: FMNH2 (MNXM1107623) + Medermycin (MNXM12223) + O2 (MNXM735438) = FMN (MNXM1364148) + mederrhodin A (MNXM168303) + H(+) (MNXM1) + H2O (WATER)
Mass and charge balanced.
Compounds:
- FMNH2 (MNXM1107623; chebi:57618), C17H21N4O9P, charge -2, SMILES CC1=C(C)C=C2C(=C1)NC1=C(NC(=O)NC1=O)N2C[C@H](O)[C@H](O)[C@H](O)COP(=O)([O-])[O-]
- Medermycin (MNXM12223; chebi:31808), C24H27NO8, charge 0, SMILES C[C@H]1O[C@@H]2CC(=O)O[C@@H]2C2=C1C(=O)C1=C(C=CC([C@H]3C[C@@H](N(C)C)[C@H](O)[C@@H](C)O3)=C1O)C2=O
- O2 (MNXM735438; chebi:15379), O2, charge 0, SMILES O=O
- FMN (MNXM1364148; chebi:58210), C17H18N4O9P, charge -3, SMILES CC1=C(C)C=C2C(=C1)N=C1C(=O)[N-]C(=O)N=C1N2C[C@H](O)[C@H](O)[C@H](O)COP(=O)([O-])[O-]
- mederrhodin A (MNXM168303; metacycM:CPD-19415), C24H27NO9, charge 0, SMILES C[C@H]1O[C@@H]2CC(=O)O[C@@H]2C2=C1C(O)=C1C(=O)C(C3CC(N(C)C)[C@H](O)[C@@H](C)O3)=CC(=O)C1=C2O
- H(+) (MNXM1; mnx:PROTON), H, charge 1, SMILES [H+]
- H2O (WATER; mnx:WATER), H2O, charge 0, SMILES [H]O[H]
EC numbers: 1.14.14

The same reaction in each source database:
- MetaCyc RXN-18117: medermycin + dioxygen + FMNH2 => mederrhodin A + H2O + FMN + H+
